Text mining of the figure suggests these Homo sapiens genes: TNF, MYD88, TRADD, IRAK4, IRAK1, TLR4, LTB, TAB2, TAB3, TAB1

Caption: Activation of the NF-kB signaling pathway induced by SARS-Co-V-2 and mediated by RIP/TRAF-dependent pathways or RIP-dependent/TRAF-independent IKKβ activation. The pathways activating NF-κB are RIP/TRAF-dependent pathways and RIP-dependent/TRAF-independent IKKβ activation, which may encompass antigen receptor signaling. Signaling to IKK downstream of RIPs and TRAFs involves several kinases implicated in NF-κB signaling pathways. Specifically, IKK activation is mediated by TAK1 in the TNF-alpha and IL-1 signaling pathways. RIP/TRAP-dependent pathways, including TNF receptor 1, IL-1 receptor, and TLR4 receptor signaling stimulated with their ligands (such as TNF-alpha, IL-1, and SARS-Co-V-2 spike proteins, respectively), recruit the binding of adaptor proteins such as RIP1-TRAF2-TRADD with TNF receptor 1, and MyD88-IRAK1-TRAF6 with the TLR4/IL-1 receptor. SARS-Co-V-2 spike proteins stimulate TLR4 signaling that recruits the binding of adopter protein TRIF, which leads to TAK1-mediated IKK activation. K63-linked polyubiquitin chain formation occurs by catalyzation with E3 ligase TRAF. K63-linked polyubiquitin chains bind to TAB2 and TAB3 subunits, thereby leading to the assembly and activation of the TAK1-TABs complex. IKKs bind to NEMO, forming an IKK-NEMO complex. The TAK1-TABs complex phosphorylates the IKKα and IKKβ present in the IKK-NEMO complex, leading to the activation of IKKs, which further activates transcription factor NF-κB (p65/p50). The transcription of NF-κB target genes leads to the expression of proinflammatory cytokines. LT-beta signaling-mediated alternative NF-κB activation through NIK is independent of TAK1, whereas NIK signaling mediates TAK1-dependent classical NF-κB activation. In RIP-dependent/TRAF-independent IKKβ activation, TNFα stimulates the TNF receptor 1, which induces the binding of adopter protein RIP that further recruits the IKK complex by direct interaction with NEMO and leads to IKKβ activation and NF-κB activation. NF-κB: Nuclear factor kappa B; RIP: Receptor-interacting protein; TRAF: tumor necrosis factor receptor (TNF-R)-associated factor; IKK: IκB kinase; MyD88: myeloid differentiation primary response protein 88; TRADD: TNFR-associated protein with a death domain; IRAK1: IL-1 receptor-associated kinase 1; IRAK4: IL-1 receptor-associated kinase 4; TAK1: Transforming growth factor-beta-activated kinase 1; TAB 1: TAK1-binding protein 1, TAB 2: TAK1-binding protein 2; TAB 3: TAK1-binding protein 3; NEMO: NF-κB essential modulator; TLR4: Toll-like receptor 4; TNF receptor: Tumor necrosis factor receptor; IL1: Interleukin 1; TNFα: Tumor necrosis factor-α; LTβ: Lymphotoxin β; NIK: NF-κB-inducing kinase
Paper: The Role of the Nuclear Factor-Kappa B (NF-κB) Pathway in SARS-CoV-2 Infection. Periyanaina Kesika, et al. Pathogens. 2024 Feb;13(2). PMC10892479, F2
Pathway figure: Activation of the NF-kB signaling pathway induced by SARS-Co-V-2 and mediated by RIP/TRAF-dependent pathways or RIP-dependent/TRAF-independent IKKB activation
